Zymomonas mobilis ZM4 (BioModels BIOMD0000001088): Glycerolipid metabolism
Organism: Zymomonas mobilis
1 reaction and 1 gene.
The model assigns no subsystems; reactions are grouped by the KEGG pathway of their KEGG reaction, so a group may be only a fragment of its pathway.

1. glycerate kinase (R01514), EC 2.7.1.31
   ATP; Adenosine 5'-triphosphate + D-Glycerate; Glycerate; (R)-Glycerate; Glyceric acid → ADP; Adenosine 5'-diphosphate + H+;Hydron + 3-Phospho-D-glycerate; D-Glycerate 3-phosphate; 3-Phospho-(R)-glycerate; 3-Phosphoglycerate  (cytoplasm)
   Genes: Q5NRH1